MATR3: pathway-derived functional interactions
Reactome functional interaction network. Organism: Homo sapiens.

MATR3 is functionally linked, without direction, to [predicted, same complex, shared input] NONO.
MATR3 is functionally linked, without direction, to [same complex, shared input] SFPQ.